Choline (part 7 of 28)
Mus musculus, Comparative Toxicogenomics Database, MeSH D002794

- [Methionine co-treated with Choline co-treated with Folic Acid co-treated with Betaine co-treated with Vitamin B 12 co-treated with Zinc co-treated with Phenobarbital] results in increased expression of CYP26A1 mRNA (PMID 33549593)
- [Methionine deficiency co-treated with Choline deficiency co-treated with Folic Acid deficiency] results in increased methylation of CYP26B1 gene (PMID 20938992)
- [Methionine deficiency co-treated with Choline deficiency co-treated with Folic Acid deficiency] results in decreased expression of CYP27A1 mRNA (PMID 22872676)
- [Methionine co-treated with Choline co-treated with Folic Acid co-treated with Betaine co-treated with Vitamin B 12 co-treated with Zinc co-treated with Phenobarbital] results in increased expression of CYP2B10 mRNA (PMID 33549593)
- [Methionine deficiency co-treated with Choline deficiency co-treated with aroclor 1260] results in increased expression of CYP2B10 mRNA (PMID 28163111)
- [Methionine deficiency co-treated with Choline deficiency co-treated with Folic Acid deficiency] results in decreased expression of CYP2B10 mRNA (PMID 22872676)
- [Choline deficiency co-treated with Folic Acid deficiency co-treated with Methionine deficiency] results in increased expression of CYP2B13 mRNA (PMID 29127188)
- [Methionine deficiency co-treated with Choline deficiency co-treated with Folic Acid deficiency] results in increased expression of CYP2B13 mRNA (PMID 20938992)
- [Choline deficiency co-treated with Folic Acid deficiency co-treated with Methionine deficiency] results in increased expression of CYP2B9 mRNA (PMID 29127188)
- [Methionine deficiency co-treated with Choline deficiency co-treated with Folic Acid deficiency] results in increased expression of CYP2B9 mRNA (PMID 20938992)
- [LEP gene mutant form results in increased susceptibility to [Methionine co-treated with Choline]] which results in decreased expression of CYP2C29 mRNA (PMID 27712037)
- [LEP gene mutant form results in increased susceptibility to [Methionine co-treated with Choline]] which results in decreased expression of CYP2C29 protein (PMID 27712037)
- [Methionine deficiency co-treated with Choline deficiency co-treated with Folic Acid deficiency] results in decreased expression of CYP2C29 mRNA (PMID 22872676)
- [Methionine deficiency co-treated with Choline deficiency co-treated with Folic Acid deficiency] results in decreased expression of CYP2C38 mRNA (PMID 20938992)
- [Choline deficiency co-treated with Folic Acid deficiency co-treated with Methionine deficiency] results in decreased expression of CYP2C39 mRNA (PMID 29127188)
- [Methionine deficiency co-treated with Choline deficiency co-treated with Folic Acid deficiency] results in decreased expression of CYP2C39 mRNA (PMID 20938992)
- [Methionine co-treated with Choline co-treated with Folic Acid co-treated with Betaine co-treated with Vitamin B 12 co-treated with Zinc co-treated with Phenobarbital] results in increased expression of CYP2C55 mRNA (PMID 33549593)
- [Methionine deficiency co-treated with Choline deficiency co-treated with Folic Acid deficiency] results in increased expression of CYP2C65 mRNA (PMID 20938992)
- [Methionine deficiency co-treated with Choline deficiency co-treated with Folic Acid deficiency] results in increased expression of CYP2C66 mRNA (PMID 20938992)
- [LEP gene mutant form results in increased susceptibility to [Methionine co-treated with Choline]] which results in decreased expression of CYP2D22 protein (PMID 27712037)
- [Methionine co-treated with Choline co-treated with Folic Acid co-treated with Betaine co-treated with Vitamin B 12 co-treated with Zinc co-treated with Phenobarbital] results in increased expression of CYP2D9 mRNA (PMID 33549593)
- [Methionine co-treated with Choline co-treated with Folic Acid co-treated with Betaine co-treated with Vitamin B 12 co-treated with Zinc] results in increased expression of CYP2D9 mRNA (PMID 33549593)
- [Betaine co-treated with Choline co-treated with Folic Acid co-treated with Methionine co-treated with Vitamin B 12 co-treated with Zinc Sulfate] inhibits the reaction [Ethanol results in increased expression of CYP2E1 protein] (PMID 20118189)
- [Methionine deficiency co-treated with Choline deficiency co-treated with Folic Acid deficiency] results in decreased expression of CYP2E1 mRNA (PMID 22872676)
- [Methionine deficiency co-treated with Choline deficiency] results in increased activity of CYP2E1 protein (PMID 18952117)
- RXRA gene mutant form inhibits the reaction [[Methionine deficiency co-treated with Choline deficiency] results in increased activity of CYP2E1 protein] (PMID 18952117)
- [Methionine deficiency co-treated with Choline deficiency co-treated with Folic Acid deficiency] results in increased expression of CYP39A1 mRNA (PMID 20938992)
- aroclor 1260 promotes the reaction [[Methionine deficiency co-treated with Choline deficiency] results in increased expression of CYP3A11 mRNA] (PMID 28163111)
- [Methionine deficiency co-treated with Choline deficiency] results in increased expression of CYP3A11 mRNA (PMID 28163111)
- [Dietary Fats co-treated with Choline deficiency] results in decreased expression of CYP3A25 mRNA (PMID 29246445)
- PANX1 gene mutant form inhibits the reaction [[Dietary Fats co-treated with Choline deficiency] results in decreased expression of CYP3A25 mRNA] (PMID 29246445)
- [Dietary Fats co-treated with Choline deficiency] results in decreased expression of CYP3A57 mRNA (PMID 29246445)
- PANX1 gene mutant form inhibits the reaction [[Dietary Fats co-treated with Choline deficiency] results in decreased expression of CYP3A57 mRNA] (PMID 29246445)
- [Dietary Fats co-treated with Choline deficiency] results in decreased expression of CYP3A59 mRNA (PMID 29246445)
- PANX1 gene mutant form inhibits the reaction [[Dietary Fats co-treated with Choline deficiency] results in decreased expression of CYP3A59 mRNA] (PMID 29246445)
- [Betaine co-treated with Choline co-treated with Folic Acid co-treated with Methionine co-treated with Vitamin B 12 co-treated with Zinc Sulfate co-treated with Ethanol] results in increased expression of CYP4A10 protein (PMID 20118189)
- [Methionine deficiency co-treated with Choline deficiency co-treated with Folic Acid deficiency] results in decreased expression of CYP4A12A mRNA (PMID 20938992)
- [Choline deficiency co-treated with Methionine deficiency] results in increased expression of CYP4A14 mRNA (PMID 20350562)
- [Methionine deficiency co-treated with Choline deficiency co-treated with Fenofibrate] results in increased expression of CYP4A14 mRNA (PMID 19593819)
- [Methionine deficiency co-treated with Choline deficiency co-treated with Folic Acid deficiency] results in increased expression of CYP4A14 mRNA (PMID 22872676)
- [Methionine deficiency co-treated with Choline deficiency co-treated with pirinixic acid] results in increased expression of CYP4A14 mRNA (PMID 19593819)
- [Methionine deficiency co-treated with Choline deficiency] results in increased expression of CYP4A14 mRNA (PMID 18488193, 18952117)
- NR0B2 protein promotes the reaction [[Methionine deficiency co-treated with Choline deficiency co-treated with Fenofibrate] results in increased expression of CYP4A14 mRNA] (PMID 19593819)
- NR0B2 protein promotes the reaction [[Methionine deficiency co-treated with Choline deficiency co-treated with pirinixic acid] results in increased expression of CYP4A14 mRNA] (PMID 19593819)
- [Choline deficiency co-treated with Folic Acid deficiency co-treated with Methionine deficiency] results in decreased expression of CYP4F14 mRNA (PMID 29127188)
- [Methionine deficiency co-treated with Choline deficiency co-treated with Folic Acid deficiency] results in increased expression of CYP4F16 mRNA (PMID 20938992)
- [Choline deficiency co-treated with Folic Acid deficiency co-treated with Methionine deficiency] results in decreased expression of CYP7B1 mRNA (PMID 29127188)
- [Methionine deficiency co-treated with Choline deficiency co-treated with Folic Acid deficiency] results in decreased expression of CYP7B1 mRNA (PMID 22872676)
- [Methionine deficiency co-treated with Choline deficiency] results in decreased expression of CYP8B1 mRNA (PMID 18952117)
- RXRA affects the reaction [[Methionine deficiency co-treated with Choline deficiency] results in decreased expression of CYP8B1 mRNA] (PMID 18952117)
- [Methionine deficiency co-treated with Choline deficiency co-treated with Folic Acid deficiency] results in increased expression of CYRIA mRNA (PMID 20938992)
- [Methionine deficiency co-treated with Choline deficiency co-treated with Folic Acid deficiency] results in increased expression of CYSLTR1 mRNA (PMID 20938992)
- [Methionine deficiency co-treated with Choline deficiency co-treated with Folic Acid deficiency] results in increased expression of CYTH4 mRNA (PMID 20938992)
- [Methionine deficiency co-treated with Choline deficiency co-treated with Folic Acid deficiency] results in increased expression of CYTIP mRNA (PMID 20938992)
- [Methionine deficiency co-treated with Choline deficiency co-treated with Folic Acid deficiency] results in increased methylation of DACT1 gene (PMID 20938992)
- [Methionine deficiency co-treated with Choline deficiency co-treated with Folic Acid deficiency] results in increased methylation of DACT2 gene (PMID 20938992)
- [Methionine deficiency co-treated with Choline deficiency co-treated with Folic Acid deficiency] results in increased expression of DAP3 mRNA (PMID 20938992)
- [Methionine deficiency co-treated with Choline deficiency co-treated with Folic Acid deficiency] results in decreased methylation of DAPK3 gene (PMID 20938992)
- [Methionine deficiency co-treated with Choline deficiency co-treated with Folic Acid deficiency] results in increased expression of DAPP1 mRNA (PMID 20938992)
- [Methionine deficiency co-treated with Choline deficiency co-treated with Folic Acid deficiency] results in decreased methylation of DAZAP2 gene (PMID 20938992)
- [Methionine deficiency co-treated with Choline deficiency co-treated with Folic Acid deficiency] results in increased expression of DBNDD2 mRNA (PMID 20938992)
- [Methionine deficiency co-treated with Choline deficiency co-treated with Folic Acid deficiency] results in decreased methylation of DBX1 gene (PMID 20938992)
- [Methionine deficiency co-treated with Choline deficiency co-treated with Folic Acid deficiency] results in increased methylation of DCAF11 gene (PMID 20938992)
- [Methionine deficiency co-treated with Choline deficiency co-treated with Folic Acid deficiency] results in decreased expression of DCAF12L1 mRNA (PMID 20938992)
- [Methionine deficiency co-treated with Choline deficiency co-treated with Folic Acid deficiency] results in decreased expression of DCAF12L2 mRNA (PMID 20938992)
- [Methionine deficiency co-treated with Choline deficiency co-treated with Folic Acid deficiency] results in increased expression of DCAF7 mRNA (PMID 20938992)
- [Methionine deficiency co-treated with Choline deficiency co-treated with Folic Acid deficiency] results in increased methylation of DCAF8 gene (PMID 20938992)
- [Methionine deficiency co-treated with Choline deficiency co-treated with Folic Acid deficiency] results in decreased methylation of DCDC2A gene (PMID 20938992)
- [Methionine deficiency co-treated with Choline deficiency co-treated with Folic Acid deficiency] results in increased expression of DCDC2A mRNA (PMID 20938992)
- [Methionine deficiency co-treated with Choline deficiency co-treated with Folic Acid deficiency] results in increased expression of DCLK1 mRNA (PMID 20938992)
- [Methionine deficiency co-treated with Choline deficiency co-treated with Folic Acid deficiency] results in increased expression of DCLK2 mRNA (PMID 20938992)
- [Methionine deficiency co-treated with Choline deficiency co-treated with Folic Acid deficiency] results in decreased expression of DCLRE1C mRNA (PMID 20938992)
- [Methionine deficiency co-treated with Choline deficiency co-treated with Folic Acid deficiency] results in increased expression of DCN mRNA (PMID 20938992)
- [Methionine deficiency co-treated with Choline deficiency co-treated with Folic Acid deficiency] results in decreased methylation of DCPP3 gene (PMID 20938992)
- [Methionine deficiency co-treated with Choline deficiency co-treated with Folic Acid deficiency] results in decreased methylation of DCST1 gene (PMID 20938992)
- [Methionine deficiency co-treated with Choline deficiency co-treated with Folic Acid deficiency] results in increased expression of DCSTAMP mRNA (PMID 20938992)
- [Methionine deficiency co-treated with Choline deficiency co-treated with Folic Acid deficiency] results in increased expression of DCTD mRNA (PMID 20938992)
- [Methionine deficiency co-treated with Choline deficiency co-treated with Folic Acid deficiency] results in decreased expression of DCUN1D4 mRNA (PMID 20938992)
- [Methionine deficiency co-treated with Choline deficiency co-treated with Folic Acid deficiency] results in decreased methylation of DDB1 gene (PMID 20938992)
- [Choline deficiency co-treated with Folic Acid deficiency] results in increased expression of DDIT3 protein (PMID 23439872)
- [Choline deficiency co-treated with Methionine deficiency] results in increased expression of DDIT3 mRNA (PMID 33940107)
- [Methionine deficiency co-treated with Choline deficiency co-treated with Folic Acid deficiency] results in decreased methylation of DDIT4 gene (PMID 20938992)
- [Methionine deficiency co-treated with Choline deficiency co-treated with Folic Acid deficiency] results in decreased methylation of and results in increased expression of DDIT4L (PMID 20938992)
- [Methionine deficiency co-treated with Choline deficiency co-treated with Folic Acid deficiency] results in decreased methylation of DDIT4L gene (PMID 20938992)
- [Methionine deficiency co-treated with Choline deficiency co-treated with Folic Acid deficiency] results in increased expression of DDIT4L mRNA (PMID 20938992)
- [Methionine deficiency co-treated with Choline deficiency co-treated with Folic Acid deficiency] results in increased methylation of DDN gene (PMID 20938992)
- [Methionine deficiency co-treated with Choline deficiency co-treated with Folic Acid deficiency] results in increased expression of DDR1 mRNA (PMID 20938992)
- [Methionine deficiency co-treated with Choline deficiency co-treated with Folic Acid deficiency] results in increased methylation of DDX20 gene (PMID 20938992)
- [Methionine deficiency co-treated with Choline deficiency co-treated with Folic Acid deficiency] results in increased methylation of DDX49 gene (PMID 20938992)
- [Methionine deficiency co-treated with Choline deficiency co-treated with Folic Acid deficiency] results in decreased methylation of DDX5 gene (PMID 20938992)
- [Methionine deficiency co-treated with Choline deficiency co-treated with Folic Acid deficiency] results in decreased methylation of DDX50 gene (PMID 20938992)
- [Methionine deficiency co-treated with Choline deficiency co-treated with Folic Acid deficiency] results in decreased methylation of DDX55 gene (PMID 20938992)
- [Methionine deficiency co-treated with Choline deficiency co-treated with Folic Acid deficiency] results in increased methylation of DDX56 gene (PMID 20938992)
- [Methionine deficiency co-treated with Choline deficiency co-treated with Folic Acid deficiency] results in decreased methylation of DECR1 gene (PMID 20938992)
- [Methionine deficiency co-treated with Choline deficiency co-treated with Folic Acid deficiency] results in increased methylation of DEDD gene (PMID 20938992)
- [Methionine deficiency co-treated with Choline deficiency co-treated with Folic Acid deficiency] results in increased expression of DEF6 mRNA (PMID 20938992)
- [Methionine deficiency co-treated with Choline deficiency co-treated with Folic Acid deficiency] results in increased expression of DEGS2 mRNA (PMID 20938992)
- [Methionine deficiency co-treated with Choline deficiency co-treated with Folic Acid deficiency] results in increased methylation of DEGS2 gene (PMID 20938992)
- [Methionine deficiency co-treated with Choline deficiency co-treated with Folic Acid deficiency] results in increased expression of DENND1C mRNA (PMID 20938992)
- [Methionine deficiency co-treated with Choline deficiency co-treated with Folic Acid deficiency] results in increased methylation of DENND2D gene (PMID 20938992)
- [Methionine deficiency co-treated with Choline deficiency co-treated with Folic Acid deficiency] results in decreased methylation of and results in increased expression of DENR (PMID 20938992)
- [Methionine deficiency co-treated with Choline deficiency co-treated with Folic Acid deficiency] results in decreased methylation of DENR gene (PMID 20938992)
- [Methionine deficiency co-treated with Choline deficiency co-treated with Folic Acid deficiency] results in increased expression of DENR mRNA (PMID 20938992)
- [Methionine co-treated with Choline co-treated with Folic Acid co-treated with Betaine co-treated with Vitamin B 12 co-treated with Zinc] results in decreased expression of DEPP1 mRNA (PMID 33549593)
- [Methionine deficiency co-treated with Choline deficiency co-treated with Folic Acid deficiency] results in decreased expression of DEPTOR mRNA (PMID 20938992)
- [Methionine deficiency co-treated with Choline deficiency co-treated with Folic Acid deficiency] results in increased expression of DET1 mRNA (PMID 20938992)
- [Choline deficiency co-treated with Methionine deficiency] results in increased expression of DGAT1 mRNA (PMID 25178843)
- [Methionine deficiency co-treated with Choline deficiency co-treated with Folic Acid deficiency] results in decreased methylation of DGAT1 gene (PMID 20938992)
- [Smoke co-treated with Methionine deficiency co-treated with Choline deficiency co-treated with Dietary Fats] results in increased expression of DGAT1 mRNA (PMID 31678261)
- [3,4,5,3',4'-pentachlorobiphenyl co-treated with Methionine deficiency co-treated with Choline deficiency] results in decreased expression of DGAT2 mRNA (PMID 28973532)
- [Choline deficiency co-treated with Methionine deficiency] results in decreased expression of DGAT2 mRNA (PMID 25178843)
- Methionine inhibits the reaction [[Choline deficiency co-treated with Methionine deficiency] results in decreased expression of DGAT2 mRNA] (PMID 25178843)
- [Smoke co-treated with Methionine deficiency co-treated with Choline deficiency co-treated with Dietary Fats] results in increased expression of DGAT2 mRNA (PMID 31678261)
- [Methionine deficiency co-treated with Choline deficiency co-treated with Folic Acid deficiency] results in decreased methylation of DGKE gene (PMID 20938992)
- [Methionine deficiency co-treated with Choline deficiency co-treated with Folic Acid deficiency] results in decreased expression of DHCR7 mRNA (PMID 20938992)
- [Methionine deficiency co-treated with Choline deficiency co-treated with Folic Acid deficiency] results in decreased expression of DHFR mRNA (PMID 20938992)
- [Choline deficiency co-treated with Folic Acid deficiency co-treated with Methionine deficiency] results in increased expression of DHRS9 mRNA (PMID 29127188)
- [Methionine deficiency co-treated with Choline deficiency co-treated with Folic Acid deficiency] results in decreased expression of DHTKD1 mRNA (PMID 20938992)
- [Methionine deficiency co-treated with Choline deficiency co-treated with Folic Acid deficiency] results in decreased methylation of DHTKD1 gene (PMID 20938992)
- [Methionine deficiency co-treated with Choline deficiency co-treated with Folic Acid deficiency] results in increased methylation of DHX29 gene (PMID 20938992)
- [Methionine deficiency co-treated with Choline deficiency co-treated with Folic Acid deficiency] results in decreased methylation of DHX33 gene (PMID 20938992)
- [Methionine deficiency co-treated with Choline deficiency co-treated with Folic Acid deficiency] results in decreased methylation of DICER1 gene (PMID 20938992)
- [Methionine deficiency co-treated with Choline deficiency co-treated with Folic Acid deficiency] results in decreased methylation of DIDO1 gene (PMID 20938992)
- [Methionine deficiency co-treated with Choline deficiency co-treated with Folic Acid deficiency] results in decreased methylation of DIO3 gene (PMID 20938992)
- [Methionine deficiency co-treated with Choline deficiency co-treated with Folic Acid deficiency] results in decreased methylation of DIRAS1 gene (PMID 20938992)
- [Methionine deficiency co-treated with Choline deficiency co-treated with Folic Acid deficiency] results in increased methylation of DISP2 gene (PMID 20938992)
- [Methionine deficiency co-treated with Choline deficiency co-treated with Folic Acid deficiency] results in decreased methylation of DISP3 gene (PMID 20938992)
- [Methionine deficiency co-treated with Choline deficiency co-treated with Folic Acid deficiency] results in increased methylation of DKC1 gene (PMID 20938992)
- [Methionine deficiency co-treated with Choline deficiency co-treated with Folic Acid deficiency] results in decreased methylation of DKK2 gene (PMID 20938992)
- [Methionine deficiency co-treated with Choline deficiency co-treated with Folic Acid deficiency] results in decreased methylation of and results in increased expression of DKK3 (PMID 20938992)
- [Methionine deficiency co-treated with Choline deficiency co-treated with Folic Acid deficiency] results in decreased methylation of DKK3 gene (PMID 20938992)
- [Methionine deficiency co-treated with Choline deficiency co-treated with Folic Acid deficiency] results in increased expression of DKK3 mRNA (PMID 20938992)
- [Methionine deficiency co-treated with Choline deficiency co-treated with Folic Acid deficiency] results in decreased methylation of and results in increased expression of DLGAP2 (PMID 20938992)
- [Methionine deficiency co-treated with Choline deficiency co-treated with Folic Acid deficiency] results in decreased methylation of DLGAP2 gene (PMID 20938992)
- [Methionine deficiency co-treated with Choline deficiency co-treated with Folic Acid deficiency] results in increased expression of DLGAP2 mRNA (PMID 20938992)
- [Methionine deficiency co-treated with Choline deficiency co-treated with Folic Acid deficiency] results in decreased methylation of DLGAP4 gene (PMID 20938992)
- [Methionine deficiency co-treated with Choline deficiency co-treated with Folic Acid deficiency] results in increased methylation of DLL4 gene (PMID 20938992)
- [Methionine deficiency co-treated with Choline deficiency co-treated with Folic Acid deficiency] results in decreased methylation of DLX1 gene (PMID 20938992)
- [Methionine deficiency co-treated with Choline deficiency co-treated with Folic Acid deficiency] results in decreased methylation of and results in increased expression of DMPK (PMID 20938992)
- [Methionine deficiency co-treated with Choline deficiency co-treated with Folic Acid deficiency] results in decreased methylation of DMPK gene (PMID 20938992)
- [Methionine deficiency co-treated with Choline deficiency co-treated with Folic Acid deficiency] results in increased expression of DMPK mRNA (PMID 20938992)
- [Methionine deficiency co-treated with Choline deficiency co-treated with Folic Acid deficiency] results in increased methylation of DMRTA2 gene (PMID 20938992)
- [Methionine deficiency co-treated with Choline deficiency co-treated with Folic Acid deficiency] results in increased methylation of DMRTC2 gene (PMID 20938992)
- [Methionine deficiency co-treated with Choline deficiency co-treated with Folic Acid deficiency] results in decreased methylation of DNAAF1 gene (PMID 20938992)
- [Methionine deficiency co-treated with Choline deficiency co-treated with Folic Acid deficiency] results in increased expression of DNAH11 mRNA (PMID 20938992)
- [Methionine deficiency co-treated with Choline deficiency co-treated with Folic Acid deficiency] results in increased expression of DNAH12 mRNA (PMID 20938992)
- [Methionine deficiency co-treated with Choline deficiency co-treated with Folic Acid deficiency] results in increased expression of DNAH2 mRNA (PMID 20938992)
- [Methionine deficiency co-treated with Choline deficiency co-treated with Folic Acid deficiency] results in increased expression of DNAI4 mRNA (PMID 20938992)
- [Methionine deficiency co-treated with Choline deficiency co-treated with Folic Acid deficiency] results in decreased methylation of DNAJB5 gene (PMID 20938992)
- [Methionine deficiency co-treated with Choline deficiency co-treated with Folic Acid deficiency] results in decreased methylation of DNAJC1 gene (PMID 20938992)
- [Methionine deficiency co-treated with Choline deficiency co-treated with Folic Acid deficiency] results in decreased methylation of DNAJC10 gene (PMID 20938992)
- [Methionine deficiency co-treated with Choline deficiency co-treated with Folic Acid deficiency] results in increased expression of DNAJC11 mRNA (PMID 20938992)
- [Methionine deficiency co-treated with Choline deficiency co-treated with Folic Acid deficiency] results in decreased expression of DNAJC19 mRNA (PMID 20938992)
- [Methionine deficiency co-treated with Choline deficiency co-treated with Folic Acid deficiency] results in increased methylation of DNM2 gene (PMID 20938992)
- [Methionine deficiency co-treated with Choline deficiency co-treated with Folic Acid deficiency co-treated with sodium arsenite] results in decreased expression of DNMT1 mRNA (PMID 20978746)
- [Methionine deficiency co-treated with Choline deficiency co-treated with Folic Acid deficiency] results in decreased expression of DNMT1 mRNA (PMID 20978746)
- [Methionine deficiency co-treated with Choline deficiency] results in increased expression of DNMT1 mRNA (PMID 25690533)
- [Methionine deficiency co-treated with Choline deficiency] results in increased expression of DNMT1 protein (PMID 25690533)
- [Methionine deficiency co-treated with Choline deficiency co-treated with Folic Acid deficiency] results in increased expression of DNMT3A mRNA (PMID 20938992)
- [Methionine deficiency co-treated with Choline deficiency co-treated with Folic Acid deficiency] results in increased expression of DNMT3A protein (PMID 20548288)
- [Methionine deficiency co-treated with Choline deficiency] results in increased expression of DNMT3A mRNA (PMID 25690533)
- [Methionine deficiency co-treated with Choline deficiency] results in increased expression of DNMT3A protein (PMID 25690533)
- [Methionine deficiency co-treated with Choline deficiency co-treated with Folic Acid deficiency] results in increased expression of DNMT3B protein (PMID 20548288)
- [Methionine deficiency co-treated with Choline deficiency co-treated with Folic Acid deficiency] results in decreased methylation of DNPEP gene (PMID 20938992)
- [Methionine deficiency co-treated with Choline deficiency co-treated with Folic Acid deficiency] results in increased methylation of DOC2B gene (PMID 20938992)
- [Methionine deficiency co-treated with Choline deficiency co-treated with Folic Acid deficiency] results in decreased expression of DOCK4 mRNA (PMID 20938992)
- [Methionine deficiency co-treated with Choline deficiency co-treated with Folic Acid deficiency] results in decreased expression of DOCK6 mRNA (PMID 20938992)
- [Methionine deficiency co-treated with Choline deficiency co-treated with Folic Acid deficiency] results in decreased expression of DOCK8 mRNA (PMID 20938992)
- [Methionine deficiency co-treated with Choline deficiency co-treated with Folic Acid deficiency] results in increased expression of DOK1 mRNA (PMID 20938992)
- [Methionine deficiency co-treated with Choline deficiency co-treated with Folic Acid deficiency] results in increased expression of DOK2 mRNA (PMID 20938992)
- [Methionine deficiency co-treated with Choline deficiency co-treated with Folic Acid deficiency] results in increased methylation of DOLK gene (PMID 20938992)
- [Methionine deficiency co-treated with Choline deficiency co-treated with Folic Acid deficiency] results in decreased methylation of DOLPP1 gene (PMID 20938992)
- [Methionine deficiency co-treated with Choline deficiency co-treated with Folic Acid deficiency] results in increased expression of DPEP1 mRNA (PMID 20938992)
- [Methionine deficiency co-treated with Choline deficiency co-treated with Folic Acid deficiency] results in increased methylation of DPF1 gene (PMID 20938992)
- [Methionine deficiency co-treated with Choline deficiency co-treated with Folic Acid deficiency] results in decreased methylation of DPF3 gene (PMID 20938992)
- [Methionine deficiency co-treated with Choline deficiency co-treated with Folic Acid deficiency] results in increased methylation of DPP10 gene (PMID 20938992)
- [Methionine deficiency co-treated with Choline deficiency co-treated with Folic Acid deficiency] results in decreased methylation of DPP6 gene (PMID 20938992)
- [Methionine deficiency co-treated with Choline deficiency co-treated with Folic Acid deficiency] results in increased expression of DPPA3 mRNA (PMID 20938992)
